Regulator: MID1IP1
Type: protein
Organism: Homo sapiens
Identifier: Q9NPA3
Protein name: Mid1-interacting protein 1

Targets:
1. MID1IP1 up-regulates the activity of ACACA by binding. PMID 20952656
2. MID1IP1 up-regulates the activity of ACACB by binding. PMID 20952656